Testis from patients with maturation arrest (MA)
Organism: Homo sapiens
Source: UniProt tissue, tissue

Members (2):
1. AMZ2, RNFT1